Endoplasmic reticulum stress, UPR signaling, and structural dynamics in the regulation of pyroptosis ER stress regulates cell pyroptosis through multiple branches of the UPR
Organelles and cancer cell pyroptosis: overview and perspectives. AnPeng Qiu, et al. Cell Death Dis. 2026 Dec;17(1). PMC12847922, F5

Inhibition of the RNase activity of IRE1α can lead to the accumulation of dsRNA, which in turn enhances the activation of the NLRP3 inflammasome, inducing pyroptosis. The PERK branch, through the phosphorylation of eIF2α, promotes ATF4 translation and CHOP expression. CHOP then triggers pyroptosis by inhibiting Bcl-2 and activating caspase-3, which cleaves GSDME. Additionally, ER stress induced by factors such as hypoxia can upregulate PTP1B. PTP1B, by regulating RNF213 activity, promotes the degradation of CYLD/SPATA2. This activates the NF-κB pathway, upregulating the expression of NLRP3 inflammasome components, and ultimately activating the NLRP3 inflammasome to cleave GSDMD, causing pyroptosis. The structural dynamics of the ER are also crucial: the natural compound α-MG or UBR5-mediated ubiquitination and degradation of RTN4 causes the collapse of the ER’s tubular structure and promotes ER-plasma membrane fusion to form “bubble-like” structures, directly inducing pyroptosis. This process can be accompanied by the translocation of ER marker proteins like Calnexin to pyroptotic bodies, further exacerbating mitochondrial Ca²⁺ overload and ROS bursts, creating a vicious amplification loop

Possible Homo sapiens genes, matched automatically to the figure's text: EIF2A, ATF4, BCL2, GSDME, GSDMD, SPATA2, CYLD, RNF213, RTN4
